melibiose degradation

Organism: Escherichia coli K-12 MG1655
Source: EcoCyc 27.1

Identifier: PWY0-1301
Pathway class: Sugar Degradation
Linked pathways: D-galactopyranose -> galactose degradation I (Leloir pathway); CPD0-2586 -> glucose and glucose-1-phosphate degradation; melibiose -> melibiose:H+/Na+/Li+ symporter
Evidence: experimental
References: PMID 5543331, 13416199, 4877127

Summary:
E. coli is able to utilize melibiose as a sole source of carbon. Melibiose is imported by the melibiose permease, MelB. The melibiose is then converted to β-D-glucose and α-D-galactose by the α-galactosidase encoded by melA.

Reaction steps:
1. H2O + melibiose => D-galactopyranose + D-glucopyranose (EC 3.2.1.22; ALPHAGALACTOSID-RXN)
   enzyme: α-galactosidase, encoded by melA (b4119); cofactors: Mn2+; activated by NAD+, a thiol, 2-mercaptoethanol; inhibited by Zn2+, p-hydroxymercuribenzoate, 1,5-dideoxy-1,5-imino-D-galactitol, Ni2+, Cd2+, Sn2+, 5-amino-5-deoxy-D-galactopyranoside, D-galactosylamine; Km melibiose 10000 µM; evidence: experimental, PMID 5329906, 5543331, 2831880

Genes (1): melA
